Relations of Homo sapiens CACNA2D3 in HumanCyc, through Pathway Commons
Pathway Commons derived these pairs by rule from the database's reactions. Any PMIDs belong to those reactions, and may not test the pair.

CACNA2D3 catalyses a step that follows the step catalysed by SLC24A1 [PMID 1309948, 2457808, 2844759, 5961668, 6218823, 8107964 and 56 more]; SLC8A3 [PMID 1309948, 1374913, 2457808, 2844759, 5961668, 6218823 and 54 more].
CACNA2D3 catalyses a step that precedes the step catalysed by SLC24A1 [PMID 1309948, 2457808, 2844759, 5961668, 6218823, 8107964 and 56 more]; SLC8A3 [PMID 1309948, 1374913, 2457808, 2844759, 5961668, 6218823 and 54 more].
CACNA2D3 controls transport of the chemical calcium(2+) [PMID 1309948, 2457808, 2844759, 5961668, 6218823, 8107964 and 49 more].